Organism: Nicotiana attenuata
Source: GreenCells
Tissue: corolla

Published markers (6):
- LOC109227127 (photosystem II 22 kDa protein, chloroplastic):  -
- LOC109225445 (photosystem II reaction center W protein, chloroplastic-like):  -
- LOC109238041 (photosystem I reaction center subunit VI-1, chloroplastic-like):  -
- LOC109205110 (photosystem I reaction center subunit psaK, chloroplastic):  -
- LOC109231376 (ATP synthase subunit b', chloroplastic):  -
- LOC109207817 (chlorophyll a-b binding protein 8, chloroplastic):  -

Cell type: Parenchyma, corolla
